A tailoring enzyme of natural product biosynthesis.

Organism: Micromonospora echinospora
Cluster: calicheamicin (MIBiG BGC0000033)
Cofactors: SAM

Reaction 1: methylation. O-methylation of iodinated orsellenic acid derivate, assumed to be bound to 4'-phosphopantetheine co-factor
  COc1c(O)c(O)c(I)c(C)c1C(=O)SCCNC(=O)CCNC(=O)[C@H](O)C(C)(C)COP(=O)(O)O => COc1c(O)c(I)c(C)c(C(=O)SCCNC(=O)CCNC(=O)[C@H](O)C(C)(C)COP(=O)(O)O)c1OC (Substrate bound as thioester to 4'-phosphopantetheine (acyl carrier protein prosthetic group)) [intermediate]
  reaction SMARTS: [#6:1]-[#6:2](-[#6:21])(-[#6:15]-[#8:16]-[#15:17](=[#8:20])(-[#8:19])-[#8:18])-[#6@:3](-[#6:5](=[#8:14])-[#7:6]-[#6:7]-[#6:8]-[#6:9](=[#8:13])-[#7:10]-[#6:11]-[#6:12]-[#16:22]-[#6:23](-[#6:25]1:[#6:34](-[#8:35]-[#6:36]):[#6:32](-[#8:33]):[#6:30](-[#8:31]):[#6:28](-[I:29]):[#6:26]:1-[#6:27])=[#8:24])\[#8:4]>>[#6:21]-[#6:2](-[#6:1])(-[#6:15]-[#8:16]-[#15:17](=[#8:20])(-[#8:18])-[#8:19])-[#6@:3](-[#6:5](=[#8:14])-[#7:6]-[#6:7]-[#6:8]-[#6:9](=[#8:13])-[#7:10]-[#6:11]-[#6:12]-[#16:22]-[#6:23](-[#6:25]1:[#6:34](-[#8:35]-[#6:36]):[#6:32](-[#8:33]-[#6]):[#6:30](-[#8:31]):[#6:28](-[I:29]):[#6:26]:1-[#6:27])=[#8:24])\[#8:4]
  evidence: In vitro assay; doi:10.1002/cbic.201402119
Reaction 2: methylation. O-methylation of iodinated orsellenic acid derivate, assumed to be bound to coenzyme A cofactor
  COc1c(O)c(O)c(I)c(C)c1C(=O)SCCNC(=O)CCNC(=O)[C@H](O)C(C)(C)COP(=O)(O)OP(=O)(O)OC[C@H]1O[C@@H](n2cnc3c(N)ncnc32)[C@H](O)[C@@H]1OP(=O)(O)O => COc1c(O)c(I)c(C)c(C(=O)SCCNC(=O)CCNC(=O)[C@H](O)C(C)(C)COP(=O)(O)OP(=O)(O)OC[C@H]2O[C@@H](n3cnc4c(N)ncnc43)[C@H](O)[C@@H]2OP(=O)(O)O)c1OC (Substrate bound as thioester to coenzyme A) [intermediate]
  reaction SMARTS: [#6:1](-[#16:15]-[#6:16]-[#6:17]-[#7:18]-[#6:19](-[#6:21]-[#6:22]-[#7:23]-[#6:24](-[#6@@:26](-[#6:28](-[#6:31]-[#8:32]-[#15:33](-[#8:36]-[#15:37](-[#8:40]-[#6:41]/[#6@@:42]1-[#6@@:57](\[#8:58]-[#15:59](-[#8:62])(-[#8:61])=[#8:60])-[#6@@:55](\[#8:56])-[#6@:44](/[#7:45]2:[#6:54]3:[#6:48](:[#6:49](:[#7:51]:[#6:52]:[#7:53]:3)-[#7:50]):[#7:47]:[#6:46]:2)-[#8:43]-1)(-[#8:39])=[#8:38])(-[#8:35])=[#8:34])(-[#6:30])-[#6:29])/[#8:27])=[#8:25])=[#8:20])(-[#6:3]1:[#6:12](-[#8:13]-[#6:14]):[#6:10](-[#8:11]):[#6:8](-[#8:9]):[#6:6](-[I:7]):[#6:4]:1-[#6:5])=[#8:2]>>[#16:15](-[#6:16]-[#6:17]-[#7:18]-[#6:19](-[#6:21]-[#6:22]-[#7:23]-[#6:24](-[#6@@:26](-[#6:28](-[#6:31]-[#8:32]-[#15:33](-[#8:36]-[#15:37](-[#8:40]-[#6:41]/[#6@@:42]1-[#6@@:57](\[#8:58]-[#15:59](-[#8:61])(-[#8:62])=[#8:60])-[#6@@:55](\[#8:56])-[#6@:44](/[#7:45]2:[#6:54]3:[#6:48](:[#6:49](:[#7:51]:[#6:52]:[#7:53]:3)-[#7:50]):[#7:47]:[#6:46]:2)-[#8:43]-1)(-[#8:39])=[#8:38])(-[#8:35])=[#8:34])(-[#6:30])-[#6:29])/[#8:27])=[#8:25])=[#8:20])-[#6:1](-[#6:3]1:[#6:12](-[#8:13]-[#6:14]):[#6:10](-[#8:11]-[#6]):[#6:8](-[#8:9]):[#6:6](-[I:7]):[#6:4]:1-[#6:5])=[#8:2]
  evidence: In vitro assay; doi:10.1002/cbic.201402119

References: doi:10.1002/prot.22131

The enzyme is CalO1, O-methyltransferase (MITE MITE0000007; uniprot Q8KNE5, genpept AAM70343.1).